Participants:
- L-thyronine [L-thyronine zwitterion]: CHEBI:233333; formula C15H15NO4, charge 0; SMILES [NH3+][C@@H](Cc1ccc(Oc2ccc(O)cc2)cc1)C(=O)[O-]
- iodide: CHEBI:16382; formula I, charge -1; SMILES [I-]
- A [hydrogen acceptor]: CHEBI:13193; formula R, charge 0; SMILES *
- H(+) [hydron]: CHEBI:15378; formula H, charge 1; SMILES [H+]
- 3-iodo-L-thyronine [3-iodo-L-thyronine zwitterion]: CHEBI:232627; formula C15H14INO4, charge 0; SMILES [NH3+][C@@H](Cc1ccc(Oc2ccc(O)cc2)c(I)c1)C(=O)[O-]
- AH2 [hydrogen donor]: CHEBI:17499; formula H2R, charge 0; SMILES [H]*[H]
Reaction SMILES (left to right): [NH3+][C@@H](CC1=CC=C(OC2=CC=C(O)C=C2)C=C1)C(=O)[O-].[I-].*.[H+]>>[NH3+][C@@H](CC1=CC=C(OC2=CC=C(O)C=C2)C(I)=C1)C(=O)[O-].[H]*[H]
Status: approved, chemically balanced.

Enzymes curated in Swiss-Prot (10 proteins, 10 organisms):
- Homo sapiens (Human): DIO3, Thyroxine 5-deiodinase (P55073; physiological direction right-to-left; experimental; PMID:18821722)
- Aquarana catesbeiana (American bullfrog) (Rana catesbeiana): dio3, Thyroxine 5-deiodinase (P49898; physiological direction right-to-left; by similarity)
- Bos taurus (Bovine): DIO3, Thyroxine 5-deiodinase (Q5I3B1; physiological direction right-to-left; by similarity)
- Gallus gallus (Chicken): DIO3, Thyroxine 5-deiodinase (O42412; physiological direction right-to-left; by similarity)
- Mus musculus (Mouse): Dio3, Thyroxine 5-deiodinase (Q91ZI8; physiological direction right-to-left; by similarity)
- Ovis aries (Sheep): DIO3, Thyroxine 5-deiodinase (Q6DN07; physiological direction right-to-left; by similarity)
- Rattus norvegicus (Rat): Dio3, Thyroxine 5-deiodinase (P49897; physiological direction right-to-left; by similarity)
- Sparus aurata (Gilthead sea bream): dio3, Thyroxine 5-deiodinase (A7YD35; physiological direction right-to-left; by similarity)
- Sus scrofa (Pig): DIO3, Thyroxine 5-deiodinase (Q6QN11; physiological direction right-to-left; by similarity)
- Xenopus laevis (African clawed frog): dio3, Thyroxine 5-deiodinase (P49899; physiological direction right-to-left; by similarity)

Literature: PMID:18821722

These participants make up RHEA:83771: L-thyronine + iodide + A + H(+) = 3-iodo-L-thyronine + AH2
Cross-references: MetaCyc RXN-12031
